cysteinylcysteine
Danio rerio, Comparative Toxicogenomics Database, MeSH C046557

Effects on cell and tissue processes:
- [azo rubin S affects amino acid metabolic process] which results in decreased abundance of cysteinylcysteine, in Embryo, Nonmammalian (PMID 35146542)
